Mir5106 (MGI:MGI:4950426)
Organism: Mus musculus
Type: Gene Ontology causal activity model

Other statements:
- Mir5106 (part of RISC complex) [PMID 23185045]